Sco-GEM: L-ascorbate degradation V
Organism: Streptomyces coelicolor A3(2)
1 reaction.
The model file names no subsystems; reactions are grouped by the subsystem or pathway that their identifiers have in BiGG, VMH, KEGG or MetaCyc, so a group may be only a fragment of its pathway.

1. L-ascorbate peroxidase, EC 1.11.1.11
   L-ascorbate + Hydrogen peroxide + H+ -> L-dehydro-ascorbate + 2 H2O  (cytoplasm)